MNXR154192: Alkaline Ceramidase 1 (Acer1) Or Alkaline Ceramidase 3 (Acer3)

Reaction: Dihydroceramide (homo sapiens) (MNXM1108385) + H2O (WATER) = sphinganine (MNXM733692) + Rtotal c (MNXM739608)
Not balanced or not checked.
Compounds:
- Dihydroceramide (homo sapiens) (MNXM1108385; biggM:dhcrm_hs), C19H38NO3*, charge 0, SMILES [*]C(=O)N[C@@H](CO)[C@H](O)CCCCCCCCCCCCCCC
- H2O (WATER; mnx:WATER), H2O, charge 0, SMILES [H]O[H]
- sphinganine (MNXM733692; chebi:57817), C18H40NO2, charge 1, SMILES CCCCCCCCCCCCCCC[C@@H](O)[C@@H]([NH3+])CO
- Rtotal c (MNXM739608; biggM:Rtotal), CO2*, charge -1, SMILES [*]C(=O)[O-]

The same reaction in each source database:
- BiGG ACER12r (Alkaline Ceramidase 1 (Acer1) Or Alkaline Ceramidase 3 (Acer3)): Sphinganine C18H40NO2 + Rtotal c = H2O H2O + Dihydroceramide (homo sapiens)
- BiGG ACER22g (Alkaline Ceramidase 2 (Acer2) Or Alkaline Ceramidase 3 (Acer3)): Rtotal c + Sphinganine C18H40NO2 = H2O H2O + Dihydroceramide (homo sapiens)
